# mRNA cleavage factor I(m) complex, CPSF6 variant
Organism: Homo sapiens
Complex Portal accession: CPX-941
Assembly: Heterotetramer

Required for the post-transcriptional cleavage of 3' mRNA as part of its maturation process. Recognises and binds auxiliary UGUA sequence elements localized near the cleavage and polyadenylation signals in the 3'-untranslated region of pre-mRNAs and appears to determine which is the terminal exon. Recruits additional complexes which promote RNA looping.

Properties: The NUDT21 dimer is clasped on opposite sides by two CPFS6 RNA recognition motif (RRM) domains. Each NUDT21 subunit binds one UGUA element and may act to facilitate looping of the intervening RNA between two UGUA elements

Gene Ontology: mRNA 3'-end processing (GO:0031124); mRNA cleavage factor complex (GO:0005849); mRNA 3'-UTR AU-rich region binding (GO:0035925)

Components:
- NUDT21 (Cleavage and polyadenylation specificity factor subunit 5, UniProt O43809), 2 copies
- CPSF6 (Cleavage and polyadenylation specificity factor subunit 6, UniProt Q16630), 2 copies

PDB structures: 3q2s, 3q2t, 3bho, 2cl3, 2j8q, 3p5t, 3p6y, 3bap, 3mdg, 3mdi
hu.MAP: huMAP3_00966.1
Evidence: physical interaction evidence used in manual assertion (ECO:0000353); intact:EBI-8046832
References: PMID 21295486, PMID 18445629, PMID 20695905